MNXR166098: thiosulfate dehydrogenase

Reaction: 2 Fe(II)-[cytochrome c] (MNXM1090057) + tetrathionate (MNXM1781) = 2 Fe(III)-[cytochrome c] (MNXM1090881) + 2 thiosulfate (MNXM1094289)
Not balanced or not checked.
EC numbers: 1.8.2.2 (thiosulfate dehydrogenase)

The same reaction in each source database:
- Rhea 20549: 2 thiosulfate + 2 Fe(III)-[cytochrome c] = tetrathionate + 2 Fe(II)-[cytochrome c] + 2 H(+)
